2,3-Diaminopropionate (cpd03828) in ModelSEED biochemistry

formula C3H8N2O2, charge 0, mass 104.0; SMILES NC(C[NH3+])C(=O)[O-]; InChIKey PECYZEOJVXMISF-UHFFFAOYSA-N

Synonyms: 2,3-Diaminopropanoate; 2,3-Diaminopropanoic acid; 2,3-Diaminopropionic acid; 2,3-diaminopropanoate; 2,3-diaminopropanoic acid; 2,3-diaminopropionic acid

KEGG C06393; MetaCyc CPD-1782; BiGG 23dappa

Formed in:
- H+ [outside] + 2,3-Diaminopropionate [outside] <=> H+ [inside] + 2,3-Diaminopropionate [inside] (rxn07929)
- 2,3-Diaminopropionate [inside] <=> 2,3-Diaminopropionate [outside] (rxn07930)
Consumed in:
- H2O + H+ + 2,3-Diaminopropionate <=> 2 NH3 + Pyruvate (rxn00144, EC 4.3.1.15)